A biochemical reaction

[Equation]
Cortisol + NADP+ <=> Cortisone + NADPH + H+

[Compounds]
  NADPH (C00005, C21H30N7O17P3)
  NADP+ (C00006, C21H29N7O17P3)
  H+ (C00080, H)
  Cortisol (C00735, C21H30O5)
  Cortisone (C00762, C21H28O5)

[Substrate-product pairs]
  NADPH / NADP+ (RC00001)
  Cortisol / Cortisone (RC00154)

[Pathways]
  Steroid hormone biosynthesis (map00140)
  Metabolic pathways (map01100)

[Modules]
  C21-Steroid hormone biosynthesis, progesterone => cortisol/cortisone (M00109)

Name of this reaction: cortisol:NADP+ 11-oxidoreductase
KEGG reaction R02836

[Enzymes]
  11beta-hydroxysteroid dehydrogenase (EC 1.1.1.146)

[Orthologs]
  corticosteroid 11-beta-dehydrogenase isozyme 1 (HSD11B1, K15680): human HSD11B1, HSD11B1L

[Comment]
  NAD+ (see R02834)

[Cross-references]
  RHEA: 68619
